Organism: Homo sapiens
Source: TRRUST v2
Content: regulatory links found by sentence-based text mining and checked by hand

Repressed targets (1):
- TP53 (tumor protein p53): PMID 18214854

Transcription factor: YEATS4 (YEATS domain containing 4)
